Organism: Solanum lycopersicum (Tomato) (Lycopersicon esculentum)

Sub-pathway: dUMP from dCTP (dUTP route)
Step 2 of 2: Deoxyuridine 5'-triphosphate nucleotidohydrolase, UniProt P32518, EC 3.6.1.23
  dUTP + H2O = dUMP + diphosphate + H(+) [RHEA:10248]
  Cofactors: Mg(2+)
  Function: This enzyme is involved in nucleotide metabolism: it produces dUMP, the immediate precursor of thymidine nucleotides and it decreases the intracellular concentration of dUTP so that uracil cannot be incorporated into DNA. It may have as well a metabolic role in merismatic cells.

Pathway: dUMP biosynthesis (pyrimidine metabolism) in Solanum lycopersicum (Tomato) (Lycopersicon esculentum).
